NACC1: pathway-derived functional interactions
Reactome functional interaction network. Organism: Homo sapiens.

- NACC1 is acted on by [expression control] CTCF, EP300, HDAC2, HEY1, HNF4A, MYC, RAD21, RXRA, SP1, TCF7L2, USF1.